Organism: Homo sapiens
Source: miRTarBase
Content: experimentally tested microRNA to target interactions; genes are those of the organism named

Weak evidence from HITS-CLIP, PMID 19536157 (2):
CALU DNAJC30

Weak evidence from HITS-CLIP, PMID 21572407 (1):
- KHDC4 (KH domain containing 4, pre-mRNA splicing factor)

Weak evidence from HITS-CLIP, PMID 23313552 (5):
ZBTB46, CYBRD1, TBC1D13, PPP1R10, TBPL1

Weak evidence from HITS-CLIP, PMID 23824327 (7):
- CFAP263 (cilia and flagella associated protein 263)
- TBX2 (T-box transcription factor 2)
- TMED4 (transmembrane p24 trafficking protein 4)
- TLX1 (T cell leukemia homeobox 1)
- MYO1H (myosin IH)
- RAB17 (RAB17, member RAS oncogene family)
- WASF3 (WASP family member 3)

Weak evidence from HITS-CLIP, PMID 24906430 (1):
SON

Weak evidence from PAR-CLIP, PMID 20371350 (3):
- KDM6B (lysine demethylase 6B)
- CDCP1 (CUB domain containing protein 1)
- RAB6C (RAB6C, member RAS oncogene family)

Weak evidence from PAR-CLIP, PMID 21572407 (1):
- VAT1 (vesicle amine transport 1)

Weak evidence from PAR-CLIP, PMID 23446348 (3):
GIGYF1, PPP1R9B, SLC25A37

Weak evidence from PAR-CLIP, PMID 23592263 (17):
B3GALNT2 BCL7B BLCAP FIBCD1 GPRC5A H2AX KLHDC3 LDB1 MEN1 MID1IP1 MKNK2 PEDS1 PEDS1-UBE2V1 PLXND1 REXO1 TDRKH UBE2V1

Weak evidence from PAR-CLIP, PMID 26701625 (23):
BCL2L2-PABPN1 CLDN4 DAB2IP ESYT1 FBRS HLA-C HOXA7 HSP90AB1 LARP1 MARCKSL1 MAZ MSN PABPN1 PGAM1 PKM POLR2F SEPTIN9 SFN STK10 TCF3 USP22 ZBTB37 ZNF516

Weak evidence from PAR-CLIP, PMID 27292025 (3):
- PNPLA7 (patatin like domain 7, lysophospholipase)
- SESN1 (sestrin 1)
- RNF126 (ring finger protein 126)

microRNA: hsa-miR-4652-5p
